Organism: Homo sapiens
Source: DisGeNet, disease

Members (9):
- ANK2, CALM1, CALM2, CALM3, CASQ2, KCNJ2, RYR2, TECRL, TRDN

Category: VENTRICULAR TACHYCARDIA, CATECHOLAMINERGIC POLYMORPHIC, 1 (disorder)